Curated chemical-gene interactions, Comparative Toxicogenomics Database
Organism: Aquarana catesbeiana

Interactions in context:
- [Ammonium Chloride co-treated with CPS1 protein] results in increased chemical synthesis of the compound (PMID 12738780)

Compound: Adenosine Diphosphate (MeSH D000244)
